A KEGG ortholog group

[Reactions catalysed]
* UDP-glucose + Poly(ribitol phosphate) <=> UDP + beta-D-Glucosylpoly(ribitol phosphate) (R02716)
* G10558 + UDP-D-glucose <=> G10559 + UDP (R06181)
* n UDP-glucose + 4-O-[(1-D-Ribitylphospho)n-(1-D-ribitylphospho)-(2R)-1-glycerophospho]-N-acetyl-beta-D-mannosaminyl-(1->4)-N-acetyl-alpha-D-glucosaminyl-diphospho-ditrans,octacis-undecaprenol <=> n UDP + 4-O-[(2-beta-D-Glucosyl-1-D-ribitylphospho)n-(1-D-ribitylphospho)-(2R)-1-glycerophospho]-N-acetyl-beta-D-mannosaminyl-(1->4)-N-acetyl-alpha-D-glucosaminyl-diphospho-ditrans,octacis-undecaprenol (R12036)
* n UDP-D-glucose + PolyRboP-WTA <=> n UDP + beta-Glycosylated WTA (R12866)

[Pathways]
* Teichoic acid biosynthesis (map00552)

[Functional classification]
* KEGG Orthology (KO) > Brite Hierarchies > Protein families: metabolism > Glycosyltransferases
* Enzymes > 2. Transferases > 2.4  Glycosyltransferases > 2.4.1  Hexosyltransferases > 2.4.1.53  this ortholog
* Glycosyltransferases > Polysaccharide > Bacterial polysaccharide (excluding LPS)

The ortholog described above: poly(ribitol-phosphate) beta-glucosyltransferase
KEGG ortholog K22709
Symbol: tarQ
EC: 2.4.1.53

[Cross-references]
* COG: COG0463
* GO: 0047266
* CAZy: GT2

[References]
* Chin T et al. Synthesis of teichoic acids. VI. The formation of multiple wall polymers in Bacillus subtilis W-23. Arch Biochem Biophys 116:358-67 (1966) PMID:4960203
